Possible Homo sapiens genes, matched automatically to the figure's text: GC, SELE, CCL2

Caption: TNF mediated anti-inflammatory effect of BM. (a) Section of eSkIN Inflammation pathway showing NR3C1 mediated inhibition of TNF and the downstream repression of inflammatory markers via NF-κB; (b) Expression profiles showing various genes regulated by NF-κB. Important genes/proteins in the pathway are labelled for clarity
Paper: Elucidating mechanistic insights into drug action for atopic dermatitis: a systems biology approach. Indhupriya Subramanian, et al. BMC Dermatol. 2018;18:3. PMC5803917, Fig. 3
Pathway figure: TNF mediated anti-inflammatory effect of BM
